Hydrogen Peroxide
Schistosoma japonicum, Comparative Toxicogenomics Database, MeSH D006861

Interactions in context:
- PRDX1 protein results in decreased susceptibility to Hydrogen Peroxide (PMID 19041905)
